A KEGG ortholog group

Functional classification:
* KEGG Orthology (KO) > Not Included in Pathway or Brite > Unclassified: signaling and cellular processes > Others

This ortholog is putative molybdopterin biosynthesis protein.
KEGG ortholog K07219

Genes in model organisms:
* Bacillus subtilis subsp. subtilis 168: yvgK

Cross-references:
* COG: COG1910
